Regulon: PedR regulon
Species: Cyanothece sp. PCC 8801
Database: RegPrecise 3
Biological process: Photosynthesis; Carbon fixation
Effector: Trx, thioredoxin protein
Regulator family: LuxR
Regulator locus tag: PCC8801_4139
Regulog: PedR - Cyanobacteria
Regulator type: Transcription factor
Regulation mode: repressor (activator)
Size: 5 genes in 5 operons
Method: comparative genomics reconstruction; positions are relative to the first gene's start codon

Regulated operons:
Operon pedR
  Site: AAGTAAATGTACTA at -28 (score 4.7)
  pedR (PCC8801_4139): Thioredoxin status sensitive transcription regulator, LuxR family
Operon slr1957
  Site: AAGCAAGATTACCT at -148 (score 4.5)
  slr1957 (PCC8801_3714): Conserved hypothetical protein
Operon chlL
  Site: AGGCAAATACACTT at -42 (score 4.2)
  chlL (PCC8801_0791): Light-independent protochlorophyllide reductase iron-sulfur ATP-binding protein
Operon chlN
  Site: AAGCAACTTTACCT at -357 (score 4.7)
  chlN (PCC8801_0789): Light-independent protochlorophyllide reductase subunit N
Operon rpe
  Site: AAGCAGCTATTCTG at -275 (score 3.6)
  rpe (PCC8801_1619): Ribulose-phosphate 3-epimerase
